Candidate Homo sapiens genes, from OCR of the figure and alias matching: MST1, LATS1, LATS2, YAP1, VGLL4, TEAD1, TEAD2, TEAD4, TEAD3

Caption: Deregulation of Hippo pathway in gastric cancer. The schematic representation of Hippo signaling deregulation in gastric carcinogenesis. In normal gastric epithelium, YAP1/TAZ is strongly negatively regulated and quenched in the cytoplasm by the activated Hippo signaling pathway. miR-15a/16-1/506 also exerts its tumor suppressor function by targeting YAP1. In gastric cancer (GC) cells, the upstream of Hippo pathway, MST1/2 and LATS1/2 are down-regulated and fail to phosphorylate YAP1/TAZ. YAP/TAZ is then translocated to the nucleus and binds with TEAD transcription factors to transcriptionally activate the downstream targets. Meanwhile, downregulation of miR-15a/16-1/506 and VGLL4, an antagonist of YAP1, are partially responsible for the activation of YAP1 in GC. YAP1: Yes-associated protein 1; MST1/2: Mammalian Ste20-like kinase 1 and 2; LATS1/2: Large tumor suppressor 1 and 2.
Paper: Emerging role of Hippo pathway in gastric and other gastrointestinal cancers. Wei Kang, et al. World J Gastroenterol. 2016 Jan 21;22(3):1279-1288. PMC4716037, Figure 1
Pathway figure: Deregulation of Hippo pathway in gastric cancer
